Reduced levels of dopamine and altered metabolism in brains of HPRT knock-out rats: a new rodent model of Lesch-Nyhan Disease
Reduced levels of dopamine and altered metabolism in brains of HPRT knock-out rats: a new rodent model of Lesch-Nyhan Disease. Stephen Meek, et al. Sci Rep. 2016;6:25592. PMC4869022, F2

HPRT plays a central role in generating purine nucleotides by catalysing the conversion of hypoxanthine and guanine to inosine monophosphate (IMP) and guanine monophosphate (GMP) respectively. The de novo purine synthesis pathway via phosphoribosylpyrophosphate (PRPP) is also highlighted.

Automatic matches of the figure's words to Homo sapiens gene names (unchecked): HPRT1, BRAP, NT5C2
